Nicotinamide mononucleotide adenylyltransferase 2 (gene NMNAT2, UniProt Q0VC59, BMDBP00106)

Organism: Bos taurus
Type: enzyme
EC: 2.7.7.1, 2.7.7.18
General function: Coenzyme transport and metabolism
Specific function: Nicotinamide/nicotinate-nucleotide adenylyltransferase that acts as an axon maintenance factor (By similarity). Catalyzes the formation of NAD(+) from nicotinamide mononucleotide (NMN) and ATP. Can also use the deamidated form; nicotinic acid mononucleotide (NaMN) as substrate but with a lower efficiency. Cannot use triazofurin monophosphate (TrMP) as substrate. Also catalyzes the reverse reaction, i.e. the pyrophosphorolytic cleavage of NAD(+). For the pyrophosphorolytic activity prefers NAD(+), NADH and NaAD as substrates and degrades nicotinic acid adenine dinucleotide phosphate (NHD) less effectively. Fails to cleave phosphorylated dinucleotides NADP(+), NADPH and NaADP(+) (By similarity). Axon survival factor required for the maintenance of healthy axons: acts by delaying Wallerian axon degeneration, an evolutionarily conserved process that drives the loss of damaged axons (By similarity).

Associated metabolites
Nicotinamide ribotide; Pyrophosphate; Magnesium; NAD; Nicotinic acid mononucleotide

Pathways
Cofactor biosynthesis; Deamido-NAD(+) from nicotinate D-ribonucleotide: step 1/1; NAD(+) biosynthesis; NAD(+) from nicotinamide D-ribonucleotide: step 1/1; Nicotinate and Nicotinamide Metabolism (SMP0087241)